eml1 (ZFIN:ZDB-GENE-060929-156)
Organism: Danio rerio
Type: Gene Ontology causal activity model

Annotated activities:
- eml1 acts causally upstream of or within photoresponse recovery [PMID 24198367]